Olfr1221 (MGI:MGI:3031055)
GO-CAM causal activity model. Organism: Mus musculus.

Annotated activities:
- Or4c116 acts causally upstream of or within sensory perception of smell [PMID 14611657]
- Or4c116 acts causally upstream of or within G protein-coupled receptor signaling pathway [PMID 14611657]
- Or4c116 has olfactory receptor activity [PMID 14611657]
Other statements:
- Or4c116 (located in membrane) [PMID 14611657]